Tea1-Tea4 signaling complex
Organism: Schizosaccharomyces pombe 972h-
Complex Portal accession: CPX-26645

Binds to the microtubule plus end by interaction with the Tea2 complex (CPX-26644). Signals from the tip cortex to polarisome proteins which play a role in positioning polarized growth through the formation of actin cables.

Gene Ontology: cortical microtubule plus-end (GO:1903754); establishment or maintenance of bipolar cell polarity (GO:0061245)

Components:
- tea4 (Tip elongation aberrant protein Tea4, UniProt O60132)
- tea1 (Tip elongation aberrant protein 1, UniProt P87061)

Evidence: physical interaction evidence used in manual assertion (ECO:0000353)
References: PMID 39156640, PMID 15809031, PMID 12894167